Purine metabolism in an organism that the file does not name
Subsystem of OptFlux repository model iAL1006, a genome-scale metabolic model of an organism that the file does not name. It holds 73 reactions and 44 genes.

reaction | equation | compartment | EC | gene rule | PMID
r0384: GMP:diphosphate 5-phospho-alpha-D-ribosyltransferase | guanine_C5H5N5O + 5-phospho-alpha-D-ribose 1-diphosphate_C5H13O14P3 → GMP_C10H14N5O8P + diphosphate_H4O7P2 | cytosol | 2.4.2.8 | Pc13g05890 | -
r0403: guanylate kinase | dADP_C10H15N5O9P2 + GDP_C10H15N5O11P2 ⇌ GMP_C10H14N5O8P + dATP_C10H16N5O12P3 | cytosol | 2.7.4.8 | Pc16g01830 or Pc16g01840 | -
r0398: ATP:dADP phosphotransferase | dADP_C10H15N5O9P2 + ATP_C10H16N5O13P3 ⇌ dATP_C10H16N5O12P3 + ADP_C10H15N5O10P2 | cytosol | 2.7.4.6 | Pc21g15880 | -
r0401: ATP:GMP phosphotransferase | GMP_C10H14N5O8P + ATP_C10H16N5O13P3 ⇌ GDP_C10H15N5O11P2 + ADP_C10H15N5O10P2 | cytosol | 2.7.4.8 | Pc16g01830 or Pc16g01840 | -
r0402: ATP:dGMP phosphotransferase | dGDP_C10H15N5O10P2 + ADP_C10H15N5O10P2 ⇌ dGMP_C10H14N5O7P + ATP_C10H16N5O13P3 | cytosol | 2.7.4.8 | Pc16g01830 or Pc16g01840 | -
r0400: ATP:IDP phosphotransferase | ATP_C10H16N5O13P3 + IDP_C10H14N4O11P2 ⇌ ITP_C10H15N4O14P3 + ADP_C10H15N5O10P2 | cytosol | 2.7.4.6 | Pc21g15880 | -
r0391: 2'-deoxyadenosine 5'-diphosphate:oxidized-thioredoxin 2'-oxidoreductase | ADP_C10H15N5O10P2 + thioredoxin dithiol_C6H9NO2S2R2 → H2O_H2O + dADP_C10H15N5O9P2 + thioredoxin disulfide_C6H7NO2S2R2 | cytosol | 1.17.4.1 | Pc22g17720 | -
r0379: ATP:dAMP phosphotransferase | dADP_C10H15N5O9P2 + ADP_C10H15N5O10P2 ⇌ dAMP_C10H14N5O6P + ATP_C10H16N5O13P3 | cytosol | 2.7.4.11 | Pc12g05310 or Pc13g03220 | -
r0381: ATP:inosine 5'-phosphotransferase | ATP_C10H16N5O13P3 + inosine_C10H12N4O5 → IMP_C10H13N4O8P + ADP_C10H15N5O10P2 | cytosol | 2.7.1.73 | Pc21g17460 | -
r0397: ATP:dGDP phosphotransferase | ATP_C10H16N5O13P3 + dGDP_C10H15N5O10P2 ⇌ dGTP_C10H16N5O13P3 + ADP_C10H15N5O10P2 | cytosol | 2.7.4.6 | Pc21g15880 | -
r0399: ATP:GDP phosphotransferase | GDP_C10H15N5O11P2 + ATP_C10H16N5O13P3 ⇌ ADP_C10H15N5O10P2 + GTP_C10H16N5O14P3 | cytosol | 2.7.4.6 | Pc21g15880 | -
r0376: adenylate kinase | ADP_C10H15N5O10P2 + IDP_C10H14N4O11P2 ⇌ AMP_C10H14N5O7P + ITP_C10H15N4O14P3 | cytosol | 2.7.4.3 | Pc12g05310 | -
r0387: adenosine 5'-monophosphate phosphohydrolase | H2O_H2O + AMP_C10H14N5O7P → phosphate_H3O4P + adenosine_C10H13N5O4 | cytosol | 3.1.3.5 | Pc22g00320 | -
r0368: adenosine:phosphate alpha-D-ribosyltransferase | D-ribose 1-phosphate_C5H11O8P + adenine_C5H5N5 ⇌ phosphate_H3O4P + adenosine_C10H13N5O4 | cytosol | 2.4.2.1 | Pc12g04650 | -
r0363: adenosine aminohydrolase | H2O_H2O + adenosine_C10H13N5O4 → NH3_H3N + inosine_C10H12N4O5 | cytosol | 3.5.4.4 | - | -
r0367: inosine:phosphate alpha-D-ribosyltransferase | hypoxanthine_C5H4N4O + D-ribose 1-phosphate_C5H11O8P ⇌ phosphate_H3O4P + inosine_C10H12N4O5 | cytosol | 2.4.2.1 | Pc12g04650 | -
r0366: deoxyguanosine:orthophosphate ribosyltransferase | guanine_C5H5N5O + 2-deoxyribose 1-phosphate_C5H11O7P ⇌ deoxyguanosine_C10H13N5O4 + phosphate_H3O4P | cytosol | 2.4.2.1 | Pc12g04650 | -
r0369: xanthosine:orthophosphate ribosyltransferase | xanthine_C5H4N4O2 + D-ribose 1-phosphate_C5H11O8P ⇌ phosphate_H3O4P + xanthosine_C10H12N4O6 | cytosol | 2.4.2.1 | Pc12g04650 | -
r0365: deoxyadenosine:orthophosphate ribosyltransferase | 2-deoxyribose 1-phosphate_C5H11O7P + adenine_C5H5N5 ⇌ phosphate_H3O4P + deoxyadenosine_C10H13N5O3 | cytosol | 2.4.2.1 | Pc12g04650 | -
r0396: deoxyadenosine aminohydrolase | H2O_H2O + deoxyadenosine_C10H13N5O3 → deoxyinosine_C10H12N4O4 + NH3_H3N | cytosol | 3.5.4.4 | Pc13g10630 | -
r0364: deoxyinosine:orthophosphate ribosyltransferase | hypoxanthine_C5H4N4O + 2-deoxyribose 1-phosphate_C5H11O7P ⇌ deoxyinosine_C10H12N4O4 + phosphate_H3O4P | cytosol | 2.4.2.1 | Pc12g04650 | -
r0371: nicotinate D-ribonucleoside:orthophosphate ribosyltransferase | nicotinate_C6H5NO2 + D-ribose 1-phosphate_C5H11O8P ⇌ phosphate_H3O4P + nicotinate D-ribonucleoside_C11H13NO6 | cytosol | 2.4.2.1 | Pc12g04650 | -
r0370: guanosine:orthophosphate ribosyltransferase | guanine_C5H5N5O + D-ribose 1-phosphate_C5H11O8P ⇌ phosphate_H3O4P + guanosine_C10H13N5O5 | cytosol | 2.4.2.1 | Pc12g04650 | -
r0382: ATP:guanosine 5'-phosphotransferase | guanosine_C10H13N5O5 + ATP_C10H16N5O13P3 → GMP_C10H14N5O8P + ADP_C10H15N5O10P2 | cytosol | 2.7.1.73 | Pc21g17460 | -
r0375: adenylate kinase | GDP_C10H15N5O11P2 + ADP_C10H15N5O10P2 ⇌ AMP_C10H14N5O7P + GTP_C10H16N5O14P3 | cytosol | 2.7.4.3 | Pc12g05310 | -
r0374: ATP:AMP phosphotransferase | 2 ADP_C10H15N5O10P2 ⇌ AMP_C10H14N5O7P + ATP_C10H16N5O13P3 | cytosol | 2.7.4.3 | Pc12g05310 | -
r0350: N6-(1,2-dicarboxyethyl)AMP AMP-lyase (fumarate-forming) | AMP_C10H14N5O7P + fumarate_C4H4O4 ⇌ N6-(1,2-dicarboxyethyl)-AMP_C14H18N5O11P | cytosol | 4.3.2.2 | Pc20g14240 | -
r0352: AMP aminohydrolase | H2O_H2O + AMP_C10H14N5O7P → NH3_H3N + IMP_C10H13N4O8P | cytosol | 3.5.4.6 | Pc16g01200 | -
r0389: Inosine 5'-monophosphate phosphohydrolase | H2O_H2O + IMP_C10H13N4O8P → phosphate_H3O4P + inosine_C10H12N4O5 | cytosol | 3.1.3.5 | Pc22g00320 | -
r0345: 5-phospho-D-ribosylamine:glycine ligase (ADP-forming) | glycine_C2H5NO2 + ATP_C10H16N5O13P3 + 5-phospho-D-ribosylamine_C5H12NO7P ⇌ phosphate_H3O4P + ADP_C10H15N5O10P2 + N(1)-(5-phospho-D-ribosyl)glycinamide_C7H15N2O8P | cytosol | 6.3.4.13 | Pc20g11650 | -
r0341: 1-(5-phosphoribosyl)-5-amino-4-carboxyimidazole:L-aspartate ligase (ADP-forming) | (2S)-2-[5-amino-1-(5-phospho-beta-D-ribosyl)imidazole-4-carboxamido]succinic acid_C13H19N4O12P + phosphate_H3O4P + ADP_C10H15N5O10P2 ⇌ L-aspartate_C4H7NO4 + 1-(5-phospho-D-ribosyl)-5-amino-4-imidazolecarboxylate_C9H14N3O9P + ATP_C10H16N5O13P3 | cytosol | 6.3.2.6 | Pc20g07400 | -
r0349: IMP:L-aspartate ligase (GDP-forming) | L-aspartate_C4H7NO4 + IMP_C10H13N4O8P + GTP_C10H16N5O14P3 → N6-(1,2-dicarboxyethyl)-AMP_C14H18N5O11P + phosphate_H3O4P + GDP_C10H15N5O11P2 | cytosol | 6.3.4.4 | Pc06g01770 | -
r0392: 2'-deoxyguanosine 5'-diphosphate:oxidized-thioredoxin 2'-oxidoreductase | GDP_C10H15N5O11P2 + thioredoxin dithiol_C6H9NO2S2R2 → H2O_H2O + dGDP_C10H15N5O10P2 + thioredoxin disulfide_C6H7NO2S2R2 | cytosol | 1.17.4.1 | Pc22g17720 | -
r0405: guanosine 3'-diphosphate 5'-triphosphate 5'-phosphohydrolase | H2O_H2O + guanosine 3'-diphosphate 5'-triphosphate_C10H18N5O20P5 → guanosine 3',5'-bis(diphosphate)_C10H17N5O17P4 + phosphate_H3O4P | cytosol | 3.6.1.11 | Pc21g15970 | -
r0404: allantoate amidinohydrolase | H2O_H2O + allantoate_C4H8N4O4 → urea_CH4N2O + (-)-ureidoglycolate_C3H6N2O4 | cytosol | 3.5.3.4 | - | -
r0390: xanthosine 5'-phosphate phosphohydrolase | H2O_H2O + xanthosine 5'-phosphate_C10H13N4O9P → phosphate_H3O4P + xanthosine_C10H12N4O6 | cytosol | 3.1.3.5 | Pc22g00320 | -
r0380: adenine aminohydrolase | H2O_H2O + adenine_C5H5N5 → hypoxanthine_C5H4N4O + NH3_H3N | cytosol | 3.5.4.2 | Pc16g10530 or Pc13g10630 | -
r0383: IMP:diphosphate phospho-D-ribosyltransferase | 5-phospho-alpha-D-ribose 1-diphosphate_C5H13O14P3 + hypoxanthine_C5H4N4O → IMP_C10H13N4O8P + diphosphate_H4O7P2 | cytosol | 2.4.2.8 | Pc13g05890 | -
r0361: IMP:NAD+ oxidoreductase | H2O_H2O + NAD(+)_C21H27N7O14P2 + IMP_C10H13N4O8P → NADH_C21H29N7O14P2 + xanthosine 5'-phosphate_C10H13N4O9P | cytosol | 1.1.1.205 | Pc13g07630 or Pc18g05320 | -
r0351: xanthosine-5'-phosphate:L-glutamine amido-ligase (AMP-forming) | H2O_H2O + ATP_C10H16N5O13P3 + xanthosine 5'-phosphate_C10H13N4O9P + L-glutamine_C5H10N2O3 → AMP_C10H14N5O7P + GMP_C10H14N5O8P + L-glutamate_C5H9NO4 + diphosphate_H4O7P2 | cytosol | 6.3.5.2 | Pc12g16160 or Pc21g05560 | -
r0336: ATP:D-ribose-5-phosphate diphosphotransferase | 5-phospho-alpha-D-ribose 1-diphosphate_C5H13O14P3 + AMP_C10H14N5O7P ⇌ D-ribose 5-phosphate_C5H11O8P + ATP_C10H16N5O13P3 | cytosol | 2.7.6.1 | (Pc13g14570 or Pc22g06960) or Pc20g01660 | -
r0373: ATP:adenosine 5'-phosphotransferase | ATP_C10H16N5O13P3 + adenosine_C10H13N5O4 → AMP_C10H14N5O7P + ADP_C10H15N5O10P2 | cytosol | 2.7.1.20 | Pc21g17460 | -
r0344: 5'-phosphoribosylformylglycinamide:L-glutamine amido-ligase (ADP-forming) | H2O_H2O + N(2)-formyl-N(1)-(5-phospho-D-ribosyl)glycinamide_C8H15N2O9P + ATP_C10H16N5O13P3 + L-glutamine_C5H10N2O3 → 2-formamido-N(1)-(5-phospho-D-ribosyl)acetamidine_C8H16N3O8P + phosphate_H3O4P + L-glutamate_C5H9NO4 + ADP_C10H15N5O10P2 | cytosol | 6.3.5.3 | Pc21g18880 | -
r0343: 2-(formamido)-N1-(5-phosphoribosyl)acetamidine cyclo-ligase (ADP-forming) | 2-formamido-N(1)-(5-phospho-D-ribosyl)acetamidine_C8H16N3O8P + ATP_C10H16N5O13P3 → 5-amino-1-(5-phospho-D-ribosyl)imidazole_C8H14N3O7P + phosphate_H3O4P + ADP_C10H15N5O10P2 | cytosol | 6.3.3.1 | Pc20g11650 | -
r0340: 1-(5-phospho-D-ribosyl)-5-amino-4-imidazolecarboxylate carboxy-lyase | 1-(5-phospho-D-ribosyl)-5-amino-4-imidazolecarboxylate_C9H14N3O9P ⇌ 5-amino-1-(5-phospho-D-ribosyl)imidazole_C8H14N3O7P + CO2_CO2 | cytosol | 4.1.1.21 | Pc22g04460 | -
r0337: ATP diphosphate-lyase (cyclizing; 3',5'-cyclic-AMP-forming) | ATP_C10H16N5O13P3 → 3',5'-cyclic AMP_C10H12N5O6P + diphosphate_H4O7P2 | cytosol | 4.6.1.1 | Pc12g11480 | -
r0353: adenosine 3',5'-phosphate 5'-nucleotidohydrolase | H2O_H2O + 3',5'-cyclic AMP_C10H12N5O6P → AMP_C10H14N5O7P | cytosol | 3.1.4.17 | Pc16g10380 or Pc16g13410 | -
r0388: guanosine 5'-monophosphate phosphohydrolase | H2O_H2O + GMP_C10H14N5O8P → phosphate_H3O4P + guanosine_C10H13N5O5 | cytosol | 3.1.3.5 | Pc22g00320 | -
r0348: IMP 1,2-hydrolase (decyclizing) | 5-formamido-1-(5-phospho-D-ribosyl)imidazole-4-carboxamide_C10H15N4O9P ⇌ H2O_H2O + IMP_C10H13N4O8P | cytosol | 3.5.4.10 | Pc22g19100 | -
r0385: 2'-deoxyadenosine 5'-monophosphate phosphohydrolase | H2O_H2O + dAMP_C10H14N5O6P → phosphate_H3O4P + deoxyadenosine_C10H13N5O3 | cytosol | 3.1.3.5 | Pc22g00320 | -
r0386: 2'-deoxyguanosine 5'-monophosphate phosphohydrolase | H2O_H2O + dGMP_C10H14N5O7P → deoxyguanosine_C10H13N5O4 + phosphate_H3O4P | cytosol | 3.1.3.5 | Pc22g00320 | -
r0395: GDP phosphohydrolase | H2O_H2O + GDP_C10H15N5O11P2 → GMP_C10H14N5O8P + phosphate_H3O4P | cytosol | 3.6.1.6 | Pc12g15040 or Pc21g11060 | -
r0346: 5-phosphoribosylamine:diphosphate phospho-alpha-D-ribosyltransferase (glutamate-amidating) | H2O_H2O + 5-phospho-alpha-D-ribose 1-diphosphate_C5H13O14P3 + L-glutamine_C5H10N2O3 → L-glutamate_C5H9NO4 + diphosphate_H4O7P2 + 5-phospho-D-ribosylamine_C5H12NO7P | cytosol | 2.4.2.14 | Pc20g13330 | -
r0357: guanine aminohydrolase | H2O_H2O + guanine_C5H5N5O → xanthine_C5H4N4O2 + NH3_H3N | cytosol | 3.5.4.3 | Pc14g00380 or Pc20g15520 | -
r0372: XMP:pyrophosphate phosphoribosyltransferase | 5-phospho-alpha-D-ribose 1-diphosphate_C5H13O14P3 + xanthine_C5H4N4O2 → xanthosine 5'-phosphate_C10H13N4O9P + diphosphate_H4O7P2 | cytosol | 2.4.2.22 | Pc13g05890 | -
r0356: ADP-ribose ribophosphohydrolase | H2O_H2O + 5-deoxy-D-ribofuranos-5-yl-ADP_C15H23N5O14P2 → AMP_C10H14N5O7P + D-ribose 5-phosphate_C5H11O8P | cytosol | 3.6.1.13 | Pc22g02730 or Pc22g16110 | -
r0355: guanosine 3',5'-cyclic phosphate 5'-nucleotidohydrolase | H2O_H2O + 3',5'-cyclic GMP_C10H12N5O7P → GMP_C10H14N5O8P | cytosol | 3.1.4.17 | Pc16g10380 or Pc16g13410 | -
r0354: 35-cyclic nucleotide phosphodiesterase | H2O_H2O + 3',5'-cyclic dAMP_C10H12N5O5P → dAMP_C10H14N5O6P | cytosol | 3.1.4.17 | Pc16g10380 or Pc16g13410 | -
r0339: GTP diphosphate-lyase (cyclizing; 3',5'-cyclic-GMP-forming) | GTP_C10H16N5O14P3 → 3',5'-cyclic GMP_C10H12N5O7P + diphosphate_H4O7P2 | cytosol | 4.6.1.1 | Pc12g11480 | -
r0338: ATP diphosphate-lyase (cyclizing; 3',5'-cyclic-AMP-forming) | dATP_C10H16N5O12P3 → 3',5'-cyclic dAMP_C10H12N5O5P + diphosphate_H4O7P2 | cytosol | 4.6.1.1 | Pc12g11480 | -
r0393: 2'-deoxycytidine diphosphate:oxidized-thioredoxin 2'-oxidoreductase | CDP_C9H15N3O11P2 + thioredoxin dithiol_C6H9NO2S2R2 → H2O_H2O + thioredoxin disulfide_C6H7NO2S2R2 + dCDP_C9H15N3O10P2 | cytosol | 1.17.4.1 | Pc22g17720 | -
r0394: 2'-deoxyuridine 5'-diphosphate:oxidized-thioredoxin 2'-oxidoreductase | UDP_C9H14N2O12P2 + thioredoxin dithiol_C6H9NO2S2R2 → H2O_H2O + dUDP_C9H14N2O11P2 + thioredoxin disulfide_C6H7NO2S2R2 | cytosol | 1.17.4.1 | Pc22g17720 | -
r0362: AMP:diphosphate phospho-D-ribosyltransferase | 5-phospho-alpha-D-ribose 1-diphosphate_C5H13O14P3 + adenine_C5H5N5 → AMP_C10H14N5O7P + diphosphate_H4O7P2 | cytosol | 2.4.2.7 | Pc21g11750 | -
r0378: adenylate kinase | ADP_C10H15N5O10P2 + GDP_C10H15N5O11P2 ⇌ GTP_C10H16N5O14P3 + AMP_C10H14N5O7P | mitochondria | 2.7.4.3 | Pc13g03220 | -
r0377: adenylate kinase | 2 ADP_C10H15N5O10P2 ⇌ ATP_C10H16N5O13P3 + AMP_C10H14N5O7P | mitochondria | 2.7.4.3 | Pc13g03220 | -
r0347: 10-formyltetrahydrofolate:5'-phosphoribosyl-5-amino-4-imidazolecarboxamide formyltransferase | tetrahydrofolate_C19H23N7O6 + 5-formamido-1-(5-phospho-D-ribosyl)imidazole-4-carboxamide_C10H15N4O9P ⇌ 5-amino-1-(5-phospho-D-ribosyl)imidazole-4-carboxamide_C9H15N4O8P + 10-formyltetrahydrofolate_C20H23N7O7 | cytosol | 2.1.2.3 | Pc22g19100 | -
r0342: 1-(5'-phosphoribosyl)-5-amino-4-(N-succinocarboxamide)-imidazole AMP-lyase | (2S)-2-[5-amino-1-(5-phospho-beta-D-ribosyl)imidazole-4-carboxamido]succinic acid_C13H19N4O12P ⇌ 5-amino-1-(5-phospho-D-ribosyl)imidazole-4-carboxamide_C9H15N4O8P + fumarate_C4H4O4 | cytosol | 4.3.2.2 | Pc20g14240 | -
r0358: xanthine:NAD+ oxidoreductase | xanthine_C5H4N4O2 + NAD(+)_C21H27N7O14P2 → NADH_C21H29N7O14P2 + urate_C5H3N4O3 | peroxisome | 1.17.1.4 | Pc22g06330 | -
r0360: urate:oxygen oxidoreductase | urate_C5H3N4O3 + O2_O2 → H2O2_H2O2 + 5-hydroxyisourate_C5H4N4O4 | peroxisome | 1.7.3.3 | Pc22g20960 | -
r0406: spontaneous conversion | H2O_H2O + 5-hydroxyisourate_C5H4N4O4 → allantoin_C4H6N4O3 + CO2_CO2 | peroxisome | - | - | -
r0334: allantoin amidohydrolase | allantoin_C4H6N4O3 + H2O_H2O → allantoate_C4H8N4O4 | peroxisome | 3.5.2.5 | Pc12g16220 or Pc20g11190 | -
r0359: xanthine:oxygen oxidoreductase | xanthine_C5H4N4O2 + O2_O2 → H2O2_H2O2 + urate_C5H3N4O3 | peroxisome | 1.17.3.2 | Pc22g06330 | -
r0335: (S)-ureidoglycolate urea-lyase (glyoxylate-forming) | (-)-ureidoglycolate_C3H6N2O4 → urea_CH4N2O + glyoxylate_C2H2O3 | peroxisome | 4.3.2.3 | Pc20g09430 | -